EC 2.3.1.256: N-terminal methionine Nalpha-acetyltransferase NatC (BRENDA)
Synonyms: EC 2.3.1.88, EGAP, embryonic growth-associated protein, hNaa30, MAK10, MAK3, MAK31, Mak31p, Mak3p, N-alpha acetyltransferase 30, N-alpha-acetyltransferase 30, N-terminal acetyltransferase, N-terminal acetyltransferase complex C, N-terminal acetyltransferase Naa30, NAA30, NAA35, NAA38, Nalpha-acetyltransferase, Nalpha-terminal acetyltransferase complex C, NAT12, NatC, PAM21, protein methionine N-acetyltransferase, RimI, RimI acetyltransferase, Rv3420c, TcNaa30, TcNaa35, TcNatC
MetaCyc pathways: Ac/N-end rule pathway

Protein:
- Saccharomyces cerevisiae, Saccharomyces cerevisiae BY4741, Arabidopsis thaliana [Polevoda 2003, BRENDA reference 737106, Tercero 1993, Tercero 1992b, Polevoda 2001, Polevoda 2008, Pesaresi 2003]
- MAK3 (Q03503); Saccharomyces cerevisiae, Saccharomyces cerevisiae ATCC 20450 [Tercero 1992a]
- naa30 (O74311), mak10 (Q9USY3), naa38 (O43080) (O74311 i.e. catalytic subunit Naa30, Q9USY3 i.e. auxiliary subunit Naa35, O43080 i.e. auxiliary subunit Naa38); Schizosaccharomyces pombe, Schizosaccharomyces pombe 972 [Deng 2021]
- NAA30 (Q147X3); Homo sapiens [Starheim 2009, Van Damme 2016, Osberg 2016, Starheim 2017]
- NAA30 (Q147X3) (full-length splicing variant Naa30362); Homo sapiens [Varland 2018]
- naa35 (Q7T322); Danio rerio [Wenzlau 2006]

Natural substrates and products:
- acetyl-CoA + an N-terminal-L-methionyl-L-histidyl-[protein] -> an N-terminal-Nalpha-acetyl-L-methionyl-L-histidyl-[protein] + CoA; Homo sapiens [Van Damme 2016]
- acetyl-CoA + an N-terminal-L-methionyl-L-isoleucyl-[protein] -> an N-terminal-Nalpha-acetyl-L-methionyl-L-isoleucyl-[protein] + CoA; Saccharomyces cerevisiae, Danio rerio, Homo sapiens [Polevoda 2003, Wenzlau 2006, Polevoda 2001, Polevoda 2008, Van Damme 2016]
- acetyl-CoA + an N-terminal-L-methionyl-L-leucyl-[Arl8b protein]; comment, then products: high activity, the full sequence is MLALISRRWGRPVGRRRRPVRVYP an N-terminal-Nalpha-acetyl-L-methionyl-L-leucyl-[Arl8b protein] + CoA; Homo sapiens [Starheim 2009]
- acetyl-CoA + an N-terminal-L-methionyl-L-leucyl-[L-A double-stranded RNA virus major coat protein] -> an N-terminal-Nalpha-acetyl-L-methionyl-L-leucyl-[L-A double-stranded RNA virus major coat protein] + CoA; Saccharomyces cerevisiae, Saccharomyces cerevisiae ATCC 20450 [Tercero 1993, Tercero 1992a, Tercero 1992b, Polevoda 2001, Polevoda 2008]
- acetyl-CoA + an N-terminal-L-methionyl-L-leucyl-[mTOR protein]; comment, then products: highest activity. The full sequence is MLGTGPARWGRPVGRRRRPVRVYP an N-terminal-Nalpha-acetyl-L-methionyl-L-leucyl-[mTOR protein] + CoA; Homo sapiens [Starheim 2009]
- acetyl-CoA + an N-terminal-L-methionyl-L-leucyl-[protein] -> an N-terminal-Nalpha-acetyl-L-methionyl-L-leucyl-[protein] + CoA; Saccharomyces cerevisiae, Danio rerio, Homo sapiens [Polevoda 2003, Wenzlau 2006, Polevoda 2001, Polevoda 2008, Van Damme 2016]
- acetyl-CoA + an N-terminal-L-methionyl-L-leucyl-[RNP F protein]; comment, then products: the full sequence is MLGTEGGRWGRPVGRRRRPVRVYP an N-terminal-Nalpha-acetyl-L-methionyl-L-leucyl-[RNP F protein] + CoA; Homo sapiens [Starheim 2009]
- acetyl-CoA + an N-terminal-L-methionyl-L-leucyl-[RNP H protein]; comment, then products: high activity, the full sequence is MLGTEGGRWGRPVGRRRRPVRVYP an N-terminal-Nalpha-acetyl-L-methionyl-L-leucyl-[RNP H protein] + CoA; Homo sapiens [Starheim 2009]
- acetyl-CoA + an N-terminal-L-methionyl-L-lysyl-[protein] -> an N-terminal-Nalpha-acetyl-L-methionyl-L-lysyl-[protein] + CoA; Homo sapiens [Van Damme 2016]
- acetyl-CoA + an N-terminal-L-methionyl-L-methionyl-[protein] -> an N-terminal-Nalpha-acetyl-L-methionyl-L-methionyl-[protein] + CoA; Homo sapiens [Van Damme 2016]
- acetyl-CoA + an N-terminal-L-methionyl-L-phenylalanyl-[protein] -> an N-terminal-Nalpha-acetyl-L-methionyl-L-phenylalanyl-[protein] + CoA; Saccharomyces cerevisiae, Danio rerio, Homo sapiens [Polevoda 2003, Wenzlau 2006, Polevoda 2001, Polevoda 2008, Van Damme 2016]
- acetyl-CoA + an N-terminal-L-methionyl-L-tryptophyl-[protein] -> an N-terminal-Nalpha-acetyl-L-methionyl-L-tryptophyl-[protein] + CoA; Saccharomyces cerevisiae, Danio rerio, Homo sapiens [Polevoda 2003, Wenzlau 2006, Polevoda 2001, Polevoda 2008, Van Damme 2016]
- acetyl-CoA + an N-terminal-L-methionyl-L-tyrosinyl-[protein] -> an N-terminal-Nalpha-acetyl-L-methionyl-L-tyrosinyl-[protein] + CoA; Danio rerio, Homo sapiens [Wenzlau 2006, Van Damme 2016]
- acetyl-CoA + an N-terminal-L-methionyl-L-valyl-[protein] -> an N-terminal-Nalpha-acetyl-L-methionyl-L-valyl-[protein] + CoA; Homo sapiens [Van Damme 2016]
- acetyl-CoA + N-terminal-L-methionyl-L-phenylalanyl-[Arl3 protein] -> N-terminal-Nalpha-acetyl-L-methionyl-L-phenylalanyl-[Arl3 protein] + CoA; Homo sapiens [Osberg 2016]
- additional information; comment, then products: almost no activity with nuclear factor kappaB p65 (MDELFPLRWGRPVGRRRRPVRVYP), kinesin KIF4A (MKEEVKGRWGRPVGRRRRPVRVYP), and high-mobility group protein A1 (SESSSKSRWGRPVGRRRRPVRVYP) (not stated); Homo sapiens [Starheim 2009]

Substrates and products:
- full-length Naa30 acetylates a classical NatC substrate peptide in vitro, whereas no significant NAT activity is detected for Naa3028. Neither full-length Naa30 nor Naa30288 display any lysine acetyltransferase activity, and neither Naa30 isoforms have KAT activity towards histones. The SESSS, EEEIA and MDELF peptides are negative controls and represent NatA, Naa10 and NatB substrates, respectively. Poor activity with SGRGK peptide, which contains the natural 28-mer N-terminal sequence of histone H4, and represents a NatD-type substrate; Homo sapiens [Varland 2018]
- acetyl-CoA + an N-terminal-L-methionyl-L-leucyl-[Arl8b protein] high activity, the full sequence is MLALISRRWGRPVGRRRRPVRVYP; products: an N-terminal-Nalpha-acetyl-L-methionyl-L-leucyl-[Arl8b protein] + CoA; Homo sapiens [Starheim 2009]
- acetyl-CoA + an N-terminal-L-methionyl-L-leucyl-[mTOR protein] highest activity. The full sequence is MLGTGPARWGRPVGRRRRPVRVYP; products: an N-terminal-Nalpha-acetyl-L-methionyl-L-leucyl-[mTOR protein] + CoA; Homo sapiens [Starheim 2009]
- acetyl-CoA + an N-terminal-L-methionyl-L-leucyl-[RNP F protein] the full sequence is MLGTEGGRWGRPVGRRRRPVRVYP; products: an N-terminal-Nalpha-acetyl-L-methionyl-L-leucyl-[RNP F protein] + CoA; Homo sapiens [Starheim 2009]
- acetyl-CoA + an N-terminal-L-methionyl-L-leucyl-[RNP H protein] high activity, the full sequence is MLGTEGGRWGRPVGRRRRPVRVYP; products: an N-terminal-Nalpha-acetyl-L-methionyl-L-leucyl-[RNP H protein] + CoA; Homo sapiens [Starheim 2009]
- acetyl-CoA + L-Met-Ile-Arg-Leu-Lys-Ala -> ?; Saccharomyces cerevisiae [Polevoda 2001]
- acetyl-CoA + MLRFVTKRWGRPVGRRRRP -> Nalpha-acetyl-L-methionyl-LRFVTKRWGRPVGRRRRP + CoA; Schizosaccharomyces pombe, Schizosaccharomyces pombe 972 [Deng 2021]
- acetyl-CoA + N-terminal-L-methionyl-L-alanyl-[PLD] -> N-terminal-Nalpha-acetyl-L-methionyl-L-alanyl-[PLD] + CoA (a NatF-type substrate); Homo sapiens [Varland 2018]
- acetyl-CoA + N-terminal-L-methionyl-L-isoleucyl-[Lrg1 protein] -> N-terminal-Nalpha-acetyl-L-methionyl-L-isoleucyl-[Lrg1 protein] + CoA; Saccharomyces cerevisiae, Saccharomyces cerevisiae BY4741 [BRENDA reference 737106]
- acetyl-CoA + N-terminal-L-methionyl-L-isoleucyl-[Sly41 protein] -> N-terminal-Nalpha-acetyl-L-methionyl-L-isoleucyl-[Sly41 protein] + CoA; Saccharomyces cerevisiae, Saccharomyces cerevisiae BY4741 [BRENDA reference 737106]
- acetyl-CoA + N-terminal-L-methionyl-L-isoleucyl-[Ymr31 protein] -> N-terminal-Nalpha-acetyl-L-methionyl-L-isoleucyl-[Ymr31 protein] + CoA; Saccharomyces cerevisiae, Saccharomyces cerevisiae BY4741 [BRENDA reference 737106]
- acetyl-CoA + N-terminal-L-methionyl-L-leucyl-[Bem1 protein] -> N-terminal-Nalpha-acetyl-L-methionyl-L-leucyl-[Bem11 protein] + CoA; Saccharomyces cerevisiae, Saccharomyces cerevisiae BY4741 [BRENDA reference 737106]
- acetyl-CoA + N-terminal-L-methionyl-L-leucyl-[Glr1 protein] -> N-terminal-Nalpha-acetyl-L-methionyl-L-leucyl-[Glr1 protein] + CoA; Saccharomyces cerevisiae [BRENDA reference 737106]
- acetyl-CoA + N-terminal-L-methionyl-L-leucyl-[GPE] -> N-terminal-Nalpha-acetyl-L-methionyl-L-leucyl-[GPE] + CoA (a NatE-type substrate); Homo sapiens [Varland 2018]
- acetyl-CoA + N-terminal-L-methionyl-L-leucyl-[GTG] -> N-terminal-Nalpha-acetyl-L-methionyl-L-leucyl-[GTG] + CoA (a NatC-type substrate); Homo sapiens [Varland 2018]
- acetyl-CoA + N-terminal-L-methionyl-L-leucyl-[Pda1 protein] -> N-terminal-Nalpha-acetyl-L-methionyl-L-leucyl-[Pda1 protein] + CoA; Saccharomyces cerevisiae [BRENDA reference 737106]
- acetyl-CoA + N-terminal-L-methionyl-L-leucyl-[Trm1-II protein] -> N-terminal-Nalpha-acetyl-L-methionyl-L-leucyl-[Trm1-II protein] + CoA; Saccharomyces cerevisiae [BRENDA reference 737106]
- acetyl-CoA + N-terminal-L-methionyl-L-phenylalanyl-[Arl3 protein] -> N-terminal-Nalpha-acetyl-L-methionyl-L-phenylalanyl-[Arl3 protein] + CoA; Saccharomyces cerevisiae, Saccharomyces cerevisiae BY4741 [BRENDA reference 737106]
- acetyl-CoA + N-terminal-L-methionyl-L-phenylalanyl-[Rfc2 protein] -> N-terminal-Nalpha-acetyl-L-methionyl-L-phenylalanyl-[Rfc2 protein] + CoA; Saccharomyces cerevisiae [BRENDA reference 737106]
- acetyl-CoA + N-terminal-L-methionyl-L-phenylalanyl-[Rrn11 protein] -> N-terminal-Nalpha-acetyl-L-methionyl-L-phenylalanyl-[Rrn11 protein] + CoA; Saccharomyces cerevisiae [BRENDA reference 737106]
- acetyl-CoA + N-terminal-L-methionyl-L-phenylalanyl-[Sec18 protein] -> N-terminal-Nalpha-acetyl-L-methionyl-L-phenylalanyl-[Sec18 protein] + CoA; Saccharomyces cerevisiae [BRENDA reference 737106]
- acetyl-CoA + N-terminal-L-methionyl-L-phenylalanyl-[Tma20 protein] -> N-terminal-Nalpha-acetyl-L-methionyl-L-phenylalanyl-[Tma20 protein] + CoA; Saccharomyces cerevisiae [BRENDA reference 737106]
- acetyl-CoA + N-terminal-L-methionyl-L-tyrosinyl-[Nup157 protein] -> N-terminal-Nalpha-acetyl-L-methionyl-L-tyrosinyl-[Nup157 protein] + CoA; Saccharomyces cerevisiae [BRENDA reference 737106]
- acetyl-CoA + N-terminal-L-methionyl-L-tyrosinyl-[Pxl1 protein] -> N-terminal-Nalpha-acetyl-L-methionyl-L-tyrosinyl-[Pxl1 protein] + CoA; Saccharomyces cerevisiae [BRENDA reference 737106]
- acetyl-CoA + N-terminal-L-methionyl-L-tyrosinyl-[Tgl1 protein] -> N-terminal-Nalpha-acetyl-L-methionyl-L-tyrosinyl-[Tgl1 protein] + CoA; Saccharomyces cerevisiae [BRENDA reference 737106]
- almost no activity with nuclear factor kappaB p65 (MDELFPLRWGRPVGRRRRPVRVYP), kinesin KIF4A (MKEEVKGRWGRPVGRRRRPVRVYP), and high-mobility group protein A1 (SESSSKSRWGRPVGRRRRPVRVYP); products: (not stated); Homo sapiens [Starheim 2009]

Cofactors:
- acetyl-CoA; Homo sapiens [Starheim 2017, Varland 2018]

Activators (+):
- Inositol hexaphosphate (Kd value 225 nM, binds tightly to NatC to stabilize the complex. Presence of inositol hexaphosphate increases the thermal stability of the NatC complex by 4.9°C); Schizosaccharomyces pombe [Deng 2021]

KM:
- 0.0007 mM for MLRFVTKRWGRPVGRRRRP (mutant Y136A, pH 7, 23°C); Schizosaccharomyces pombe [Deng 2021]
- 0.0025 mM for MLRFVTKRWGRPVGRRRRP (mutant Y27A, pH 7, 23°C); Schizosaccharomyces pombe [Deng 2021]
- 0.004 mM for MLRFVTKRWGRPVGRRRRP (mutant Y135A, pH 7, 23°C); Schizosaccharomyces pombe [Deng 2021]
- 0.0044 mM for MLRFVTKRWGRPVGRRRRP (mutant N114A, pH 7, 23°C); Schizosaccharomyces pombe [Deng 2021]
- 0.0053 mM for MLRFVTKRWGRPVGRRRRP (mutant Y121F, pH 7, 23°C); Schizosaccharomyces pombe [Deng 2021]
- 0.0078 mM for MLRFVTKRWGRPVGRRRRP (wild-type, pH 7, 23°C); Schizosaccharomyces pombe [Deng 2021]
- 0.0089 mM for MLRFVTKRWGRPVGRRRRP (mutant S24A, pH 7, 23°C); Schizosaccharomyces pombe [Deng 2021]
- 0.0097 mM for MLRFVTKRWGRPVGRRRRP (mutant Y121A, pH 7, 23°C); Schizosaccharomyces pombe [Deng 2021]
- 0.0107 mM for MLRFVTKRWGRPVGRRRRP (mutant Y71A, pH 7, 23°C); Schizosaccharomyces pombe [Deng 2021]
- 0.0111 mM for MLRFVTKRWGRPVGRRRRP (mutant E25A, pH 7, 23°C); Schizosaccharomyces pombe [Deng 2021]
- 0.0114 mM for MLRFVTKRWGRPVGRRRRP (mutant M74A, pH 7, 23°C); Schizosaccharomyces pombe [Deng 2021]
- 0.0139 mM for MLRFVTKRWGRPVGRRRRP (mutant Y71F, pH 7, 23°C); Schizosaccharomyces pombe [Deng 2021]
- 0.0721 mM for MLRFVTKRWGRPVGRRRRP (mutant E109Q, pH 7, 23°C); Schizosaccharomyces pombe [Deng 2021]
- 0.152 mM for MLRFVTKRWGRPVGRRRRP (mutant E109A, pH 7, 23°C); Schizosaccharomyces pombe [Deng 2021]

kcat:
- 0.2 s-1 for MLRFVTKRWGRPVGRRRRP (mutant Y136A, pH 7, 23°C); Schizosaccharomyces pombe [Deng 2021]
- 1.8 s-1 for MLRFVTKRWGRPVGRRRRP (mutant Y121A, pH 7, 23°C); Schizosaccharomyces pombe [Deng 2021]
- 1.8 s-1 for MLRFVTKRWGRPVGRRRRP (mutant Y121F, pH 7, 23°C); Schizosaccharomyces pombe [Deng 2021]
- 10.4 s-1 for MLRFVTKRWGRPVGRRRRP (mutant E109A, pH 7, 23°C); Schizosaccharomyces pombe [Deng 2021]
- 10.9 s-1 for MLRFVTKRWGRPVGRRRRP (mutant N114A, pH 7, 23°C); Schizosaccharomyces pombe [Deng 2021]
- 13.3 s-1 for MLRFVTKRWGRPVGRRRRP (mutant M74A, pH 7, 23°C); Schizosaccharomyces pombe [Deng 2021]
- 18.4 s-1 for MLRFVTKRWGRPVGRRRRP (mutant Y71F, pH 7, 23°C); Schizosaccharomyces pombe [Deng 2021]
- 19.1 s-1 for MLRFVTKRWGRPVGRRRRP (mutant S24A, pH 7, 23°C); Schizosaccharomyces pombe [Deng 2021]
- 19.7 s-1 for MLRFVTKRWGRPVGRRRRP (wild-type, pH 7, 23°C); Schizosaccharomyces pombe [Deng 2021]
- 2.4 s-1 for MLRFVTKRWGRPVGRRRRP (mutant E109Q, pH 7, 23°C); Schizosaccharomyces pombe [Deng 2021]
- 32.7 s-1 for MLRFVTKRWGRPVGRRRRP (mutant Y71A, pH 7, 23°C); Schizosaccharomyces pombe [Deng 2021]
- 33.6 s-1 for MLRFVTKRWGRPVGRRRRP (mutant E25A, pH 7, 23°C); Schizosaccharomyces pombe [Deng 2021]
- 4.1 s-1 for MLRFVTKRWGRPVGRRRRP (mutant Y135A, pH 7, 23°C); Schizosaccharomyces pombe [Deng 2021]
- 8.7 s-1 for MLRFVTKRWGRPVGRRRRP (mutant Y27A, pH 7, 23°C); Schizosaccharomyces pombe [Deng 2021]

Function:
- homology structure modeling of Naa30 using the crystal structure of human Naa50 (PDB ID 3TFY) as template; Homo sapiens [Varland 2018]
- evolution (enzyme Naa30 belongs to the GNAT superfamily of acetyltransferases characterized by the highly conserved GNAT fold, which promotes Ac-CoA binding and substrate recognition); Homo sapiens [Varland 2018]
- malfunction (depletion of the human N-terminal acetyltransferase hNaa30 disrupts Golgi integrity and Golgi-associated GTPase ADP ribosylation factor related protein 1 (ARFRP1) localization. Depletion of the hNatC catalytic subunit hNaa30 leads to disassembly of the Golgi apparatus and trans-Golgi network (TGN). ARFRP1 shifts from a predominantly cis-Golgi and TGN localization to localizing both Golgi and non-Golgi vesicular structures in hNaa30-depleted cells (smaller vesicle-like membranous compartments). Loss of membrane association of ARFRP1 is not observed. hNaa30 depletion induces Golgi scattering and induces aberrant ARFRP1 Golgi localization. Knockdown of each of the hNatC subunits in HeLa cells leads to p53-dependent apoptosis. Naa30 depletion severely disrupts mitochondrial organization. Knockdown phenotypes are specific for hNaa30 depletion and not a result of si-hNAA30-independent effects. Phenotypes, detailed overview); Homo sapiens [Starheim 2017]
- malfunction (enzyme depletion results in severe cell growth defects and embryonic lethality); Danio rerio [Wenzlau 2006]
- malfunction (knockdown of Naa30 induces the loss of mitochondrial membrane potential and fragmentation of mitochondria); Homo sapiens [Van Damme 2016]
- malfunction (overexpression of full-length Naa30 increases cell viability via inhibition of apoptosis. In contrast, Naa30288 does not exert an anti-apoptotic effect); Homo sapiens [Varland 2018]
- malfunction knockdown of Nalpha-terminal acetyltransferase complex C leads to p53-dependent apoptosis and aberrant Arf-like GTPase Arl8b localization; Homo sapiens [Starheim 2009]
- physiological function (MAK3 N-acetyltransferase modifies the L-A gag NH2 terminus which in turn is necessary for virus particle assembly); Saccharomyces cerevisiae [Tercero 1992b]
- physiological function (MAK3 is required for the N-terminal acetylation of the killer viral major coat protein, Gag); Saccharomyces cerevisiae [Polevoda 2001]
- physiological function (the NatC complex consists of the catalytic subunit Naa30 and the auxiliary subunits Naa35 and Naa38, and can potentially Nt-acetylate cytoplasmic proteins when the initiator methionine is followed by a bulky hydrophobic/amphipathic residue at position 2. Full-length enzyme Naa30362 improves cell viability and inhibits apoptosis); Homo sapiens [Varland 2018]
- physiological function (the enzyme is essential for embryonic development); Danio rerio [Wenzlau 2006]
- physiological function (the enzyme is essential for mitochondrial integrity and function); Homo sapiens [Van Damme 2016]
- physiological function (the enzyme is required for double-stranded RNA virus propagation in Saccharomyces cerevisiae); Saccharomyces cerevisiae [Tercero 1992a]
- physiological function (the human NatC complex (hNatC) is an evolutionarily conserved complex composed of the catalytic subunit hNaa30 (hMak3) and the auxiliary subunits hNaa35 (hMak10) and hNaa38 (hMak31). NatC Nt-acetylates Met-Leu-, Met-Ile-, Met-Phe-, Met-Trp-, Met-Val-, Met-Met-, Met-His-, and Met-Lys-N-termini. The NatC complex is one of several Nt-acetyltransferases (NATs) that perform Nt-acetylation in eukaryotes. Nt-acetylation or protein N-alpha-terminal acetylation, is the addition of an acetyl group on the Nalpha-amino group of proteins. It is one of the most abundant protein modifications in eukaryotes and displays a wide array of biological functions. The Golgi apparatus associated GTPase ADP ribosylation factor related protein 1 (ARFRP1) requires N-terminal acetylation for membrane association and based on its N-terminal sequence, it is likely to be a substrate of hNaa30. ARFRP1 is involved in endosome-to-trans-Golgi network (TGN) traffic); Homo sapiens [Starheim 2017]

Localisation:
- immunohistochemic detection in subcellular fractions; Homo sapiens [Varland 2018]
- cytoplasm; Arabidopsis thaliana [Pesaresi 2003]
- cytoplasm (full-length Naa30 (Naa30362)); Homo sapiens [Varland 2018]
- Golgi apparatus; Homo sapiens [Starheim 2017]
- nucleus (alternatively spliced nuclear isoform Naa30288); Homo sapiens [Varland 2018]
- ribosome; Saccharomyces cerevisiae, Homo sapiens [Polevoda 2008, Starheim 2009]

Source tissue:
- 8305C cell; Homo sapiens [Varland 2018]
- A-431 cell; Homo sapiens [Varland 2018]
- ARO cell; Homo sapiens [Varland 2018]
- B-CPAP cell; Homo sapiens [Varland 2018]
- BHT-101 cell; Homo sapiens [Varland 2018]
- CAL-62 cell; Homo sapiens [Van Damme 2016, Starheim 2017, Varland 2018]
- CGTH-W1 cell; Homo sapiens [Varland 2018]
- embryo; Danio rerio [Wenzlau 2006]
- FTC-133 cell; Homo sapiens [Varland 2018]
- HEK-293 cell; Homo sapiens [Varland 2018]
- HeLa cell; Homo sapiens [Starheim 2009, Van Damme 2016, Starheim 2017]
- HeLa-S3 cell; Homo sapiens [Varland 2018]
- leaf; Arabidopsis thaliana [Pesaresi 2003]
- MCF-7 cell; Homo sapiens [Varland 2018]
- NPA cell; Homo sapiens [Varland 2018]
- Nthy-ori 3-1 cell; Homo sapiens [Varland 2018]
- ONCO-DG1 cell; Homo sapiens [Varland 2018]
- peripheral blood mononuclear cell (primary); Homo sapiens [Varland 2018]
- SH-SY5Y cell; Homo sapiens [Varland 2018]
- T-84 cell; Homo sapiens [Varland 2018]
- TAD-2 cell; Homo sapiens [Varland 2018]
- thyroid cancer cell (high level of alternatively spliced nuclear isoform Naa30288); Homo sapiens [Varland 2018]
- U-87MG cell; Homo sapiens [Varland 2018]

Variants:
- identification of a splice variant of human NAA30, which encodes a truncated protein named Naa30288. DNA sequencing reveals that the 900 bp product derived from alternative splicing results in a 222 bp deletion from the 3' end of exon 1 (c.550_771del). The truncated splice variant (867 bp) is otherwise identical to NAA30. Splicing NAA30_v2 translates into a truncated isoform (p.Val184_Leu257del) consisting of 288 amino acids (Naa30288). The splice variant is abundantly present in thyroid cancer tissues and in several different human cancer cell lines. Naa30288 localizes predominantly to the nucleus, as opposed to annotated Naa30 which has a cytoplasmic localization. Naa30288 is missing elements of the GNAT fold. Full-length Naa30 acetylates the classical NatC substrate peptide MLGTG in vitro, whereas no significant NAT activity is detected for Naa3028. Naa30288 appears to be enzymatically inactive. Overexpression of full-length Naa30362 increases cell viability via inhibition of apoptosis. In contrast, Naa30288 does not exert an anti-apoptotic effect; Homo sapiens [Varland 2018]
- siRNA-mediated knockdown of hNAA30 gene expression in HeLa and CAL-62 cells, phenotypes, detailed overview; Homo sapiens [Starheim 2017]
- E109A (mutation of subunit Naa30, decrease in kcat value, increase in Km value); Schizosaccharomyces pombe [Deng 2021]
- E109Q (mutation of subunit Naa30, decrease in kcat value, strong increase in Km value); Schizosaccharomyces pombe [Deng 2021]
- E25A (mutation of subunit Naa30, increase in kcat value, increase in Km value); Schizosaccharomyces pombe [Deng 2021]
- G149A (inactive); Saccharomyces cerevisiae [Tercero 1992a]
- M74A (mutation of subunit Naa30, decrease in kcat value, increase in Km value); Schizosaccharomyces pombe [Deng 2021]
- N114A (mutation of subunit Naa30, decrease in kcat value, decrease in Km value); Schizosaccharomyces pombe [Deng 2021]
- N123A (inactive); Saccharomyces cerevisiae [Tercero 1992a]
- S24A (mutation of subunit Naa30, catalytic parameters similar to wild-type); Schizosaccharomyces pombe [Deng 2021]
- Y121A (mutation of subunit Naa30, strong decrease in kcat value); Schizosaccharomyces pombe [Deng 2021]
- Y121F (mutation of subunit Naa30, strong decrease in kcat value, decrease in Km value); Schizosaccharomyces pombe [Deng 2021]
- Y130A (inactive); Saccharomyces cerevisiae [Tercero 1992a]
- Y135A (mutation of subunit Naa30,decrease in kcat value, decrease in Km value); Schizosaccharomyces pombe [Deng 2021]
- Y136A (mutation of subunit Naa30, strong decrease in kcat value, strong decrease in Km value); Schizosaccharomyces pombe [Deng 2021]
- Y144A (inactive); Saccharomyces cerevisiae [Tercero 1992a]
- Y27A (mutation of subunit Naa30, decrease in kcat value, decrease in Km value); Schizosaccharomyces pombe [Deng 2021]
- Y71A (mutation of subunit Naa30, increase in kcat value, increase in Km value); Schizosaccharomyces pombe [Deng 2021]
- Y71F (mutation of subunit Naa30, increase in Km value); Schizosaccharomyces pombe [Deng 2021]

Subunits:
- x * 84000, recombinant MBP-tagged Naa30362, SDS-PAGE, x * 75000, recombinant MBP-Naa30288, SDS-PAGE; Homo sapiens [Varland 2018]
- heterotrimer (1 * 20000 + 1 * 84000 + 1 * 10000, subunit Mak3p, Mak10p and Mak31p, calculated from amino acid sequence); Saccharomyces cerevisiae [Polevoda 2003]

Molecular weight:
- 10000 Da; Saccharomyces cerevisiae [Polevoda 2003]
- 20000 Da; Saccharomyces cerevisiae [Polevoda 2003]
- 84000 Da; Saccharomyces cerevisiae [Polevoda 2003]

pH optimum:
- 7.4 (assay at); Homo sapiens [Varland 2018]

Temperature optimum:
- 37 °C (assay at); Homo sapiens [Varland 2018]

Crystal structure:
- cryoelectron microscopy structure of NatC with a NatE/C-type bisubstrate analog and inositol hexaphosphate. The presence of three subunits is a prerequisite for normal NatC acetylation activity in yeast. Inositol hexaphosphate binds tightly to NatC to stabilize the complex. Naa38 plays key structural and, likely, functional roles in NatC. The Naa35 auxiliary subunit makes extensive contacts with the protein N-terminal substrate binding loops of Naa30 to influence substrate recognition; Schizosaccharomyces pombe [Deng 2021]

Cloning:
- expressed in HEK-293 cells; Danio rerio [Wenzlau 2006]
- expressed in Saccharomyces cerevisiae strain NatCDELTA; Homo sapiens [Osberg 2016]
- gene NAA30, DNA and amino acid sequence, analysis and comparison, alternative splicing variants NAA30_v1 (Naa30362) and NAA30_v2 (Naa30288), cloning from HeLa cells, overexpression of MBP-tagged Naa30362-V5 and Naa30288-V5 in HeLa cells; Homo sapiens [Varland 2018]

Purification:
- subcellular fractionation of HeLa cells and identification of splicing variants of Naa30; Homo sapiens [Varland 2018]

Names used:
- EGAP; Danio rerio [Wenzlau 2006]
- embryonic growth-associated protein (EGAP, subunit of the yeast NatC complex); Danio rerio [Wenzlau 2006]
- hNaa30; Homo sapiens [Starheim 2017]
- MAK10; Schizosaccharomyces pombe [Deng 2021]
- MAK10 (auxiliary subunit); Saccharomyces cerevisiae [Polevoda 2003, Polevoda 2001, Polevoda 2008]
- MAK10 (subunit); Homo sapiens [Osberg 2016]
- MAK10 auxiliary subunit; Homo sapiens [Starheim 2009]
- MAK3; Danio rerio, Saccharomyces cerevisiae, Arabidopsis thaliana, Schizosaccharomyces pombe [Wenzlau 2006, Tercero 1993, Tercero 1992a, Tercero 1992b, Pesaresi 2003, Deng 2021]
- MAK3 (catalytic subunit); Homo sapiens [Osberg 2016]
- MAK3 (catalytic subunit of NatC); Saccharomyces cerevisiae [BRENDA reference 737106]
- MAK3 catalytic subunit; Homo sapiens [Starheim 2009]
- MAK31; Schizosaccharomyces pombe [Deng 2021]
- MAK31 auxiliary subunit; Homo sapiens [Starheim 2009]
- Mak31p (auxiliary subunit); Saccharomyces cerevisiae [Polevoda 2003, Polevoda 2001, Polevoda 2008]
- Mak3p (catalytic subunit); Saccharomyces cerevisiae [Polevoda 2003, Polevoda 2001, Polevoda 2008]
- N-alpha acetyltransferase 30; Homo sapiens [Van Damme 2016]
- N-alpha-acetyltransferase 30; Homo sapiens [Starheim 2017]
- N-terminal acetyltransferase; Homo sapiens [Starheim 2017]
- N-terminal acetyltransferase complex C; Arabidopsis thaliana [Pesaresi 2003]
- N-terminal acetyltransferase Naa30; Homo sapiens [Varland 2018]
- NAA30; Homo sapiens, Schizosaccharomyces pombe [Starheim 2017, Varland 2018, Deng 2021]
- NAA30 (catalytic subunit); Homo sapiens [Osberg 2016]
- NAA30 (catalytic subunit of NatC); Saccharomyces cerevisiae, Homo sapiens [BRENDA reference 737106, Van Damme 2016]
- NAA35 (subunit); Homo sapiens [Osberg 2016]
- Nalpha-terminal acetyltransferase complex C; Homo sapiens [Starheim 2009]
- NAT12 (gene name, UniProt); Homo sapiens [Starheim 2017]
- NatC; Saccharomyces cerevisiae, Danio rerio, Homo sapiens, Arabidopsis thaliana, Schizosaccharomyces pombe [Polevoda 2003, Wenzlau 2006, BRENDA reference 737106, Polevoda 2001, Polevoda 2008, Starheim 2009, Van Damme 2016, Pesaresi 2003, Osberg 2016, Starheim 2017, Varland 2018, Deng 2021]
- PAM21; Arabidopsis thaliana [Pesaresi 2003]
- protein methionine N-acetyltransferase; Saccharomyces cerevisiae [Tercero 1993, Tercero 1992b]
- SPBC15D4.06; Schizosaccharomyces pombe [Deng 2021]
- SPBC1861.03; Schizosaccharomyces pombe [Deng 2021]
- SPBC947.03c; Schizosaccharomyces pombe [Deng 2021]

References:
[Polevoda 2003] Polevoda, B.; Sherman, F. Composition and function of the eukaryotic N-terminal acetyltransferase subunits (2003), Biochem. Biophys. Res. Commun., 308, 1-11.
[Wenzlau 2006] Wenzlau, J.M.; Garl, P.J.; Simpson, P.; Stenmark, K.R.; West, J.; Artinger, K.B.; Nemenoff, R.A.; Weiser-Evans, M.C. Embryonic growth-associated protein is one subunit of a novel N-terminal acetyltransferase complex essential for embryonic vascular development (2006), Circ. Res., 98, 846-855.
[BRENDA reference 737106] BRENDA reference 737106 
[Tercero 1993] Tercero, J.C.; Dinman, J.D.; Wickner, R.B. Yeast MAK3 N-acetyltransferase recognizes the N-terminal four amino acids of the major coat protein (gag) of the L-A double-stranded RNA virus (1993), J. Bacteriol., 175, 3192-3194.
[Tercero 1992a] Tercero, J.C.; Riles, L.E.; Wickner, R.B. Localized mutagenesis and evidence for post-transcriptional regulation of MAK3. A putative N-acetyltransferase required for double-stranded RNA virus propagation in Saccharomyces cerevisiae (1992), J. Biol. Chem., 267, 20270-20276.
[Tercero 1992b] Tercero, J.C.; Wickner, R.B. MAK3 encodes an N-acetyltransferase whose modification of the L-A gag NH2 terminus is necessary for virus particle assembly (1992), J. Biol. Chem., 267, 20277-20281.
[Polevoda 2001] Polevoda, B.; Sherman, F. NatC Nalpha-terminal acetyltransferase of yeast contains three subunits, Mak3p, Mak10p, and Mak31p (2001), J. Biol. Chem., 276, 20154-20159.
[Polevoda 2008] Polevoda, B.; Brown, S.; Cardillo, T.; Rigby, S.; Sherman, F. Yeast Nalpha-terminal acetyltransferases are associated with ribosomes (2008), J. Cell. Biochem., 103, 492-508.
[Starheim 2009] Starheim, K.; Gromyko, D.; Evjenth, R.; Ryningen, A.; Varhaug, J.; Lillehaug, J.; Arnesen, T. Knockdown of human Nalpha-terminal acetyltransferase complex C leads to p53-dependent apoptosis and aberrant human Arl8b localization (2009), Mol. Cell. Biol., 29, 3569-3581.
[Van Damme 2016] Van Damme, P.; Kalvik, T.V.; Starheim, K.K.; Jonckheere, V.; Myklebust, L.M.; Menschaert, G.; Varhaug, J.E.; Gevaert, K.; Arnesen, T. A role for human N-alpha acetyltransferase 30 (Naa30) in maintaining mitochondrial integrity (2016), Mol. Cell. Proteomics, 15, 3361-3372.
[Pesaresi 2003] Pesaresi, P.; Gardner, N.; Masiero, S.; Dietzmann, A.; Eichacker, L.; Wickner, R.; Salamini, F.; Leister, D. Cytoplasmic N-terminal protein acetylation is required for efficient photosynthesis in Arabidopsis (2003), Plant Cell, 15, 1817-1832.
[Osberg 2016] Osberg, C.; Aksnes, H.; Ninzima, S.; Marie, M.; Arnesen, T. Microscopy-based Saccharomyces cerevisiae complementation model reveals functional conservation and redundancy of N-terminal acetyltransferases (2016), Sci. Rep., 6, 31627.
[Starheim 2017] Starheim, K.K.; Kalvik, T.V.; Bjoerkoey, G.; Arnesen, T. Depletion of the human N-terminal acetyltransferase hNaa30 disrupts Golgi integrity and ARFRP1 localization (2017), Biosci. Rep., 37, BSR20170066 .
[Varland 2018] Varland, S.; Myklebust, L.M.; Goksoeyr, S.O.; Glomnes, N.; Torsvik, J.; Varhaug, J.E.; Arnesen, T. Identification of an alternatively spliced nuclear isoform of human N-terminal acetyltransferase Naa30 (2018), Gene, 644, 27-37 .
[Deng 2021] Deng, S.; Gottlieb, L.; Pan, B.; Supplee, J.; Wei, X.; Petersson, E.J.; Marmorstein, R. Molecular mechanism of N-terminal acetylation by the ternary NatC complex (2021), Structure, 29, 1094-1104.